Organism: Homo sapiens
Source: iPTMnet

Substrates (phosphorylation sites) (1):
- EIF4G3 (eukaryotic translation initiation factor 4 gamma 3): S1156 (SIGNOR); PMID 22514323

Enzyme: PNCK (pregnancy up-regulated nonubiquitous CaM kinase)
